A KEGG ortholog group

[Reactions catalysed]
Versicolorin B <=> Dihydrodemethylsterigmatocystin (R10480)
Versicolorin A <=> 6-Demethylsterigmatocystin (R10481)

[Pathways]
Aflatoxin biosynthesis (map00254)
Metabolic pathways (map01100)
Biosynthesis of secondary metabolites (map01110)

[Modules]
Aflatoxin biosynthesis, malonyl-CoA => aflatoxin B1 (M00937)

This ortholog is NADPH-dependent reductase.
KEGG ortholog K24856
Symbol: AFLM

[Cross-references]
RN: R10480 R10481
COG: COG1028

[References]
Skory CD et al. Isolation and characterization of a gene from Aspergillus parasiticus associated with the conversion of versicolorin A to sterigmatocystin in aflatoxin biosynthesis. Appl Environ Microbiol 58:3527-37 (1992) PMID:1339261
